Caption: Schematic representation of the predicted genes encoding catabolic activities, transport and plant-growth promotion in G. arilaitensis LJH19. The selected key genes involved in the pathway indicated by blue arrows are: 1, amylase; 2, Oligo-1,6-glucosidase; 3, Beta-glucosidase; 4, Triacylglyceride lipase; 5, monoacylglycerol lipase; 6, Anthranilate synthase component I (TrpE); 7, Anthranilate phosphoribosyl transferase (TrpD); 7,Phosphoribosyl anthranilate isomerase (TrpF); 9, Indole-3-glycerol phosphate synthase (TrpC); 11, Isochorismate synthase (menF); 12, Isochorismatase; 13, Amidase; 14, Argininosuccinate lyase (argH); 15, Arginine decarboxylase (speC); 16, Agmatinase (speB); 17, Polyamine aminopropyl transferase (speE); 18, Ornithine decarboxylase (speC). Core metabolic enzymes indicated in the pathway by blue arrows are listed in supplementary Table S2. Red arrows indicate enzymes missing in the metabolic pathway. Multistep pathways are denoted with dotted lines
Paper: Correction to: Comparative genomics and physiological investigation supported safety, cold adaptation, efficient hydrolytic and plant growth-promoting potential of psychrotrophic Glutamicibacter arilaitensis LJH19, isolated from night-soil compost. Shruti Sinai Borker, et al. BMC Genomics. 2021;22:358. PMC8130323, F4
Pathway figure: Correction to: Comparative genomics and physiological investigation supported safety, cold adaptation, efficient hydrolytic and plant growth-promoting potential of psychrotrophic Glutamicibacter arilaitensis LJH19, isolated from night-soil compost
